LRRC8A in the immune system
LRRC8A: A multifaceted regulator in cancer, neurological disorders, metabolic diseases and immune modulation. Longjun Yang, et al. Genes Dis. 2026 Mar;13(2). PMC12719662, F5

LRRC8A in the immune system. LRRC8A/VRAC activates the STING signaling pathway in bystander cells by transporting cGMP, thereby inducing antiviral immunity. LRRC8A also participates in the activation of the NLRP3 inflammasome under hypotonic stress. STING, stimulator of interferon genes; cGMP, cyclic guanosine monophosphate-adenosine monophosphate; NLRP3, NLR family pyrin domain containing 3

Text mining of the figure suggests these Homo sapiens genes: CGAS, NLRP3, TBK1, IRF3, KEAP1, IL6, TNF, IL1B, LRRC8A
